Reaction: ATP (MNXM3) + 1,2-Dianteisoheptadecanoyl-sn-glycerol (MNXM7956) = ADP (MNXM40333) + 1,2-dianteisoheptadecanoyl-sn-glycerol 3-phosphate (MNXM6573)
Not balanced or not checked.

The same reaction in each source database:
- ModelSEED: ATP + 1,2-Dianteisoheptadecanoyl-sn-glycerol = ADP + 1,2-dianteisoheptadecanoyl-sn-glycerol 3-phosphate

Names: anteisoheptadecanoyl-Diacylglycerol kinase; diacylglycerol kinase (ATP)
EC numbers: 2.7.1.107 (diacylglycerol kinase (ATP))
Source identifiers: ModelSEED rxn10254
MetaNetX MNXR136250
